MetaCyc pathway: gentisate degradation II

2 reactions in ModelSEED biochemistry, ordered through shared intermediates.

1. rxn01919 | Gentisate:oxygen 1,2-oxidoreductase (decyclizing) | O2 + Gentisate => H+ + Maleylpyruvate | EC 1.13.11.4
2. rxn20920 | maleylpyruvate hydrolase | H2O + Maleylpyruvate => Pyruvate + H+ + Maleate | EC 3.7.1.23

Classes: Gentisate Degradation; Aromatic Compound Degradation; Degradation/Utilization/Assimilation